Viral Infection Pathways

Organism: Homo sapiens
Source: Reactome R-HSA-9824446; GO: response to virus (GO:0009615)

Part of: Infectious disease
Sub-pathways:
- Dengue Virus Infection
- HIV Infection
- Respiratory Syncytial Virus Infection Pathway
- HCMV Infection
- Influenza Infection
- SARS-CoV Infections

Viral infection pathways aim to capture molecular mechanisms of human viral diseases related to viral adhesion and penetration of human host cells, viral genome replication and synthesis of viral proteins, interaction of viral proteins with the proteins of the human host, and evasion of the host's immune defense.
Viral infection pathways currently include the life cycles of SARS-CoV viruses, influenza virus, HIV (human immunodeficiency virus), and human cytomegalovirus (HCMV).
Newly discovered coronaviruses SARS-CoV-1 and SARS-CoV-2 cause severe acute respiratory syndrome (SARS). These viruses belong to the family Coronaviridae, characterized by the presence of lipid envelope and genome in the form of single-stranded, linear, nonsegmented, positive-sense RNA.
Influenza viruses, the causative agents of flu, belong to the family Orthomyxoviridae, characterized by the presence of lipid envelope and genome in the form of single-stranded, segmented, negative-sense RNA.
Human immunodeficiency viruses (HIV), the causative agents of acquired immunodeficiency syndrome (AIDS), belong to the genus Lentivirus, family Retroviridae, characterized by the presence of lipid envelope and genome in the form of single-stranded, nonsegmented, linear, diploid, positive-sense RNA that produces a DNA intermediate during viral replication. Namely, retroviral RNA-directed DNA polymerase (reverse transcriptase) transcribes genomic RNA into viral DNA that integrates into host cell's DNA as a provirus.
Human cytomegalovirus (HCMV), one of the causative agents of infectious mononucleosis and pneumonia, belongs to the the family of herpesviruses (Herpesviridae), characterized by their large size, presence of lipid envelope, and genome in the form of linear double-stranded DNA that encodes more than a hundred different proteins.
Evidence (PubMed): 33785903, 34522049, 33024309

Members (sub-pathways included) (1103): 10090, 11236, 11237, 11320, 11325, 11331, 47205819, 472406334, 472418861, 472419397, 472423423, 4960, 6591, 6771, 6779, 6786, 6881, 6972, 7335, 7462, 7637, 7999, 8338, 8339, 8340, 8371, 8713, 9093, 9132, 9502, 9704, 9758, AAAS, ACE2, ACOT2, ADRM1, AGRN, AKT1, AKT2, AKT3, ALYREF, ANO1, ANO10, ANO2, ANO3, ANO4, ANO5, ANO6, ANO7, ANO8, ANO9, AP1B1, AP1G1, AP1M1, AP1M2, AP1S1, AP1S2, AP1S3, AP2A1, AP2A2, AP2B1, AP2M1, AP2S1, APOA1, APOBEC3G, AQR, ARF1, ARID4A, ARID4B, ARIH1, ATG14, ATG7, ATL2, ATP1A1, ATP1A2, ATP1A3, ATP1A4, ATP1B1, ATP1B2, ATP1B3, ATP6V1H, AUP1, AXL, B2M, BAG2, BANF1, BCAP31, BCAS2, BCL2L1, BECN1, BLNK, BRD4, BRMS1, BST2, BTF3, BTK, BTRC, BUD31, C1QA, C1S, C4A, C4B, C4BPA, C4BPB, CALR, CAMK2A, CAMK2B, CAMK2D, CAMK2G, CANX, CASP1, CAV1, CBX1, CCAR1, CCNC, CCNH, CCNK, CCNT1, CCNT2, CCR5, CD14, CD209, CD247, CD28, CD2BP2, CD300A, CD33, CD4, CD79A, CD79B, CD8B, CDC40, CDC5L, CDC73, CDK19, CDK7, CDK8, CDK9, CEBPD, CGAS, CHD3, CHD4, CHERP, CHMP1A, CHMP2A, CHMP2B, CHMP3, CHMP4A, CHMP4B, CHMP4C, CHMP5, CHMP6, CHMP7, CHUK, CLDN1, CLEC4M, CLEC5A, CLINT1, CLP1, CLTA, CLTC, CLU, CNBP, COG1, COMT, CPSF1, CPSF2, CPSF3, CPSF4, CPSF6, CPSF7, CRB3, CRBN, CREB1, CREBBP, CRNKL1, CSNK1A1, CSNK2A1, CSNK2A2, CSNK2B, CSTF1, CSTF2, CSTF2T, CSTF3, CTDP1, CTNNB1, CTNNBL1, CTR9, CTSL, CUL3, CUL5, CWC15, CWC22, CWC25, CWC27, CX3CR1, CXCR4, CYSLTR1, DAD1, DAXX, DDOST, DDX20, DDX23, DDX3X, DDX42, DDX46, DDX5, DHX15, DHX16, DHX38, DHX9, DNAJA2, DNAJB11, DNAJC10, DNAJC3, DNAJC8, DOCK2, DPM1, DPM2, DPM3, DYNC1H1, DYNC1I1, DYNC1I2, DYNC1LI1, DYNC1LI2, DYNLL1, DYNLL2, DYNLT1, EDEM2, EED, EEF1A1, EFTUD2, EGFR, EIF2AK2, EIF4A1, EIF4A2, EIF4A3, EIF4E, EIF4E3, EIF4G1, EIF4G2, EIF4G3, ELAVL1, ELAVL2, ELK1, ELL, ELMO1, ELOA, ELOA2, ELOB, ELOC, EMC4, ENST00000410687, ENST00000410707, EP300, ERCC2, ERCC3, EXOC1, EZH2, F2, FASN, FAU, FEN1, FIP1L1, FKBP1A, FKBP4, FNTA, FNTB, FURIN, FUS, FUT8, FXYD1, FXYD2, FXYD3, FXYD4, FXYD6, FXYD7, FYN, G3BP1, G3BP2, GALNT1, GANAB, GAS6, GATAD2A, GATAD2B, GBF1, GBP1, GEMIN2, GEMIN4, GEMIN5, GEMIN6, GEMIN7, GEMIN8, GJA1, GOLGA7, GPC1, GPC2, GPC3, GPC4, GPC5, GPC6, GPKOW, GPS2, GRB2, GRPEL1, GRSF1, GSK3A, GSK3B, GTF2A1, GTF2A2, GTF2B, GTF2E1, GTF2E2, GTF2F1, GTF2F2, GTF2H1, GTF2H2, GTF2H3, GTF2H4, GTF2H5, H2AC1, H2AC11, H2AC12, H2AC14, H2AC18, H2AC20, H2AC21, H2AC25, H2AC4, H2AC6, H2AC7, H2BC1, H2BC11, H2BC12, H2BC13, H2BC14, H2BC15, H2BC17, H2BC18, H2BC21, H2BC26, H2BC3, H2BC4, H2BC5, H2BC9, H3C1, H3C15, H4C1, HAVCR1, HCK, HDAC1, HDAC2, HDAC3, HDLBP, HERC5, HLA-A, HLA-B, HLA-C, HLA-E, HLA-F, HLA-G, HLA-H, HMG20B, HMGA1, HNRNPA0, HNRNPA1, HNRNPA2B1, HNRNPA3, HNRNPC, HNRNPD, HNRNPF, HNRNPH1, HNRNPH2, HNRNPK, HNRNPL, HNRNPM, HNRNPR, HNRNPU, HNRNPUL1, HSP90AA1, HSP90AB1, HSPA1A, HSPA1B, HSPA5, HSPA8, HSPG2, HYOU1, IFIH1, IFNA1, IFNA10, IFNA14, IFNA16, IFNA17, IFNA2, IFNA21, IFNA4, IFNA5, IFNA6, IFNA7, IFNA8, IFNAR1, IFNAR2, IFNB1, IFNGR1, IFNGR2, IGF1R, IGHD, IGHM, IGHV, IGHV1-2, IGHV1-46, IGHV1-69, IGHV2-5, IGHV2-70, IGHV3-11, IGHV3-13, IGHV3-23, IGHV3-30, IGHV3-33, IGHV3-48, IGHV3-53, IGHV3-7, IGHV3-9, IGHV4-34, IGHV4-39, IGHV4-59, IGHV7-81, IGKC, IGKV1-12, IGKV1-16, IGKV1-17, IGKV1-5, IGKV1D-12, IGKV1D-16, IGKV1D-33, IGKV1D-39, IGKV2-29, IGKV2-30, IGKV2D-28, IGKV2D-30, IGKV2D-40, IGKV3-11, IGKV3-15, IGKV3-20, IGKV3D-20, IGKV4-1, IGKV5-2, IGLC1, IGLC2, IGLC3, IGLC6, IGLC7, IGLV, IGLV1-40, IGLV1-44, IGLV1-47, IGLV1-51, IGLV2-11, IGLV2-14, IGLV2-23, IGLV2-8, IGLV3-1, IGLV3-19, IGLV3-21, IGLV3-25, IGLV3-27, IGLV6-57, IGLV7-43, IKBKB, IKBKE, IKBKG, IL17A, IL17F, IL17RA, IL17RC, IL1R1, IL6R, IMPDH1, IMPDH2, IPO5, IPO7, IRAK1, IRAK2, IRF3, IRF7, ISCU, ISG15, ISY1, ITCH, ITGA4, ITGB1, J01866, JAK1, JAK2, JAK3, KDELR1, KDM1A, KEAP1, KPNA1, KPNA2, KPNA3, KPNA4, KPNA5, KPNA7, KPNB1, LARP1, LCK, LEO1, LIG1, LIG4, LY6E, LY96, LYN, M11167, MAGT1, MAN1B1, MAN2A1, MAP1B, MAP1LC3B, MAP3K7, MAPKAP1, MAPRE3, MASP1, MASP2, MAVS, MBD3, MBL2, MED1, MED10, MED11, MED12, MED13, MED13L, MED14, MED15, MED16, MED17, MED18, MED19, MED20, MED21, MED22, MED23, MED24, MED25, MED26, MED27, MED28, MED29, MED30, MED31, MED4, MED6, MED7, MED8, MED9, MERTK, MGAT1, MGAT2, MGAT4A, MGAT4B, MGAT4C, MGAT5, MLKL, MLST8, MMP9, MNAT1, MOGS, MRC1, MTA1, MTA2, MTA3, MTOR, MVB12A, MVB12B, NACA, NCBP1, NCBP2, NCK1, NCOR1, NCOR2, NDC1, NEDD4L, NEK2, NELFA, NELFB, NELFCD, NELFE, NFE2L2, NFKB1, NFKBIA, NFKBIB, NLRP12, NLRP3, NMI, NMT1, NMT2, NOD1, NOD2, NPIPB3, NPLOC4, NPM1, NR3C1, NRBP1, NRP1, NUCLEOLIN, NUDT21, NUP107, NUP133, NUP153, NUP155, NUP160, NUP188, NUP205, NUP210, NUP214, NUP35, NUP37, NUP42, NUP43, NUP50, NUP54, NUP58, NUP62, NUP85, NUP88, NUP93, NUP98, OAS2, OST4, OSTC, P4HA1, P4HA2, P4HA3, P4HB, PABPC1, PABPN1, PACS1, PAF1, PAK2, PALS1, PAPOLA, PARP1, PARP10, PARP14, PARP16, PARP4, PARP6, PARP8, PARP9, PATJ, PCBP1, PCBP2, PCF11, PDCD1, PDCD6IP, PDIA3, PDPK1, PEX19, PHF21A, PHF5A, PIK3C3, PIK3R1, PIK3R4, PKLR, PLCG2, PLRG1, PML, POLR2A, POLR2B, POLR2C, POLR2D, POLR2E, POLR2F, POLR2G, POLR2H, POLR2I, POLR2J, POLR2K, POLR2L, POM121, POM121C, PPIA, PPIB, PPIE, PPIG, PPIH, PPIL1, PPIL3, PPIL4, PPIL6, PPP1CA, PPP1CB, PPP1CC, PQBP1, PRCC, PRKCSH, PRKG1, PRKG2, PRMT1, PROS1, PRPF19, PRPF6, PRPF8, PRR5, PSIP1, PSMA1, PSMA2, PSMA3, PSMA4, PSMA5, PSMA6, PSMA7, PSMB1, PSMB2, PSMB3, PSMB4, PSMB5, PSMB6, PSMB7, PSMC1, PSMC2, PSMC3, PSMC4, PSMC5, PSMC6, PSMD1, PSMD11, PSMD12, PSMD13, PSMD14, PSMD2, PSMD3, PSMD6, PSMD7, PSMD8, PTBP1, PTGES3, PTPN11, PTPN6, PUF60, PYCARD, RAB5A, RAB5B, RAB5C, RAC1, RAE1, RAN, RANBP1, RANBP2, RANGAP1, RB1, RBBP4, RBBP7, RBM10, RBM17, RBM22, RBM5, RBMX, RBX1, RCAN3, RCC1, RCOR1, RELA, REST, RETREG1, RICTOR, RIGI, RIPK1, RIPK2, RIPK3, RNASEK, RNF135, RNGTT, RNMT, RNPS1, ROCK1, ROCK2, RPL10, RPL10A, RPL10L, RPL11, RPL12, RPL13, RPL13A, RPL14, RPL15, RPL17, RPL18, RPL18A, RPL19, RPL21, RPL22, RPL22L1, RPL23, RPL23A, RPL24, RPL26, RPL26L1, RPL27, RPL27A, RPL28, RPL29, RPL3, RPL30, RPL31, RPL32, RPL34, RPL35, RPL35A, RPL36, RPL36A, RPL36AL, RPL37, RPL37A, RPL38, RPL39, RPL39L, RPL3L, RPL4, RPL41, RPL5, RPL6, RPL7, RPL7A, RPL8, RPL9, RPLP0, RPLP1, RPLP2, RPN1, RPN2, RPS10, RPS11, RPS12, RPS13, RPS14, RPS15, RPS15A, RPS16, RPS17, RPS18, RPS19, RPS2, RPS20, RPS21, RPS23, RPS24, RPS25, RPS26, RPS27, RPS27A, RPS27L, RPS28, RPS29, RPS3, RPS3A, RPS4X, RPS4Y1, RPS4Y2, RPS5, RPS6, RPS7, RPS8, RPS9, RPSA, RPTOR, RRBP1, RTF1, RTN3, RUNX1, S1PR1, SAP18, SAP30, SAP30L, SAR1B, SCAP, SDC1, SDC2, SDC3, SDC4, SEC11A, SEC11C, SEC13, SEC23A, SEC24A, SEC24B, SEC24C, SEC24D, SEH1L, SEM1, SERPINE1, SF3A1, SF3A2, SF3A3, SF3B1, SF3B2, SF3B3, SF3B4, SF3B5, SF3B6, SFN, SFTPD, SH3KBP1, SIGMAR1, SIKE1, SKIC8, SKP1, SLC25A4, SLC25A5, SLC25A6, SMAD3, SMAD4, SMN1, SMNDC1, SNF8, SNRNP200, SNRNP40, SNRPA1, SNRPB, SNRPB2, SNRPD1, SNRPD2, SNRPD3, SNRPE, SNRPF, SNRPG, SNRPN, SNW1, SOS1, SP1, SPCS1, SPCS2, SPCS3, SRPK1, SRPK2, SRRM1, SRRM2, SRRT, SRSF1, SRSF11, SRSF2, SRSF3, SRSF4, SRSF5, SRSF6, SRSF7, SRSF9, SSRP1, ST3GAL1, ST3GAL2, ST3GAL3, ST3GAL4, ST6GAL1, ST6GALNAC2, ST6GALNAC3, ST6GALNAC4, STAT1, STAT2, STING1, STT3A, STT3B, SUDS3, SUGP1, SUMO1, SUN2, SUPT16H, SUPT4H1, SUPT5H, SUZ12, SYK, SYMPK, TAB1, TAB2, TAB3, TAF1, TAF10, TAF11, TAF12, TAF13, TAF15, TAF1L, TAF2, TAF3, TAF4, TAF4B, TAF5, TAF6, TAF7, TAF7L, TAF8, TAF9, TAF9B, TAL1, TAOK1, TBK1, TBL1X, TBL1XR1, TBP, TCEA1, TGFB1, TIMD4, TJP1, TKFC, TLR1, TLR2, TLR3, TLR4, TLR6, TLR7, TLR8, TLR9, TMEM258, TMPRSS2, TOMM70, TPR, TRAF3, TRAF6, TRIM25, TRIM28, TRIM4, TSG101, TUBB, TUFM, TUSC3, TXNL4A, TYK2, TYRO3, U2AF1, U2AF1L4, U2AF2, U2SURP, UBA1, UBA3, UBA5, UBA52, UBA6, UBA7, UBAP1, UBB, UBC, UBE2I, UBE2L6, UBE2N, UBE2V1, UBR4, UFD1, UVRAG, V00589, V00590, VAV1, VCP, VEGFA, VHL, VIM, VPS11, VPS16, VPS18, VPS25, VPS28, VPS33A, VPS33B, VPS36, VPS37A, VPS37B, VPS37C, VPS37D, VPS39, VPS41, VPS45, VPS4A, VPS4B, VTA1, VTN, WBP11, WDR33, X03205, X04293, X59360, X59361, X59362, XAB2, XPO1, XRCC4, XRCC5, XRCC6, XRN1, YBX1, YWHAB, YWHAE, YWHAG, YWHAH, YWHAQ, YWHAZ, ZBP1, ZCRB1, ZDHHC11, ZDHHC2, ZDHHC20, ZDHHC3, ZDHHC5, ZDHHC8, ZDHHC9
Dengue virus 2 Thailand/16681/84 genes: Unknown
dengue virus type 2 genes: DENCMEMSB
HIV-1 M:B_HXB2R genes: env, gag, gag-pol, nef, rev, tat, vif, vpr, vpu
Human immunodeficiency virus 1 genes: EMBL:AF033819
Human respiratory syncytial virus A genes: KT992094, U39662
Human respiratory syncytial virus A2 genes: 1B, 1C, F, G, L, M, M2-1, M2-2, N, P, SH
Human herpesvirus 5 strain Merlin genes: CVC1, CVC2, DBP, DUT, HELI, IRS1, MCP, NEC1, NEC2, RIR1, RL1, RL10, RL11, RL8A, RL9A, SCP, TRM1, TRM2, TRM3, TRS1, TRX1, TRX2, UL102, UL103, UL104, UL11, UL111A, UL112/UL113, UL114, UL117, UL119/UL118, UL120, UL121, UL122, UL123, UL124, UL13, UL130, UL131A, UL132, UL133, UL138, UL14, UL144, UL146, UL147, UL147A, UL148, UL15A, UL16, UL17, UL18, UL2, UL21A, UL22A, UL23, UL24, UL25, UL26, UL27, UL29, UL31, UL32, UL34, UL35, UL36, UL37, UL38, UL4, UL41A, UL43, UL44, UL47, UL48, UL5, UL52, UL54, UL69, UL7, UL70, UL71, UL74, UL76, UL78, UL79, UL80, UL82, UL83, UL84, UL87, UL88, UL9, UL91, UL92, UL94, UL95, UL96, UL97, UL98, UL99, US10, US11, US12, US13, US14, US16, US17, US18, US19, US2, US20, US22, US23, US24, US26, US27, US28, US3, US30, US32, US33A, US34, US34A, US8, US9, gB, gH, gL, gM, gN
Human betaherpesvirus 5 genes: AY446894, RNA4.9
Influenza A virus (A/Puerto Rico/8/1934(H1N1)) genes: HA, M, NA, NP, NS, PA, PB1, PB2
Influenza A virus genes: NS, Unknown
Hepatitis C Virus genes: NS5B
Severe acute respiratory syndrome coronavirus 2 genes: 3a, 6, 7a, 8, 9b, E, M, MN908947.3, N, ORF1ab, S, rep
Severe acute respiratory syndrome-related coronavirus genes: 1a, 3a, 3b, 6, 7a, 8b, 9b, E, M, N, NC_004718.3, S, rep